((3,4-(methylenedioxy)benzyl)amino)-6-chloroquinazoline
organism not stated, Comparative Toxicogenomics Database, MeSH C485966

((3,4-(methylenedioxy)benzyl)amino)-6-chloroquinazoline results in decreased activity of protein:
- PDE5A (PMID 16325476)
